Pathway figure: Integrated metabolic pathways of BH4 metabolism in ME/CFS pathogenesis
Paper: Tetrahydrobiopterin in Myalgic Encephalomyelitis/Chronic Fatigue Syndrome: A Friend or Foe?. A. F. M. Towheedur Rahman, et al. Biomolecules. 2025 Jan;15(1). PMC11763651, F5
Automatic matches of the figure's words to Homo sapiens gene names (unchecked): HK1, GCK, HK2, HK3, BGN, GPI, PGPEP1, PFKL, PFKM, PFKP, H6PD, DECR1, TK1, TK2, FUT3, ATP8A2, NT5C2, MTG1, IMPA1, BRAP, EMP2

Caption: Integrated metabolic pathways of BH4 metabolism in ME/CFS pathogenesis. (Red enclosure) The glycolysis pathway of glucose metabolism leads to the formation of pyruvate. Pyruvate is transported to mitochondria, converted to acetyl CoA, and metabolized by the TCA cycle, generating reduced intermediates for ATP production. The utilization of glucose by glycolysis is compromised in ME/CFS pathogenesis. Reduced oxygen consumption by mitochondria was reported to uncouple the electron transport chain for ATP synthesis. (Green enclosure) Augmented pentose phosphate pathway by the enzymic activation of glucose-6-phosphate dehydrogenase (G6PDH), Transketolase (TK), and transaldolase (TALDO). Reduced oxygen consumption by mitochondria and enhanced bioavailability of NADPH may induce the reduction potential in the cell, causing reversible enzymes TALDO and TK to increase the biogenesis of ribose-5-phosphate (R5P). (Yellow enclosure) Synthesis of purine metabolites. Phosphoribosyl pyrophosphate synthase (PRPPS) enzyme converts R5P to inosine-5-monophosphate (IMP), which is converted to GMP by the successive enzymic actions of IMP dehydrogenase (IMPDH) and GMP synthase (GMPS). GTP is synthesized by GTP, which generates BH4 via the direct pathway by the enzymic action of GTPCH1. R5P is the direct precursor for purine biosynthesis. Once the bioavailability of R5P increases and its utilization via glycolysis is inhibited, it is expected that the downstream formation of purine metabolites via the nucleotide biosynthetic pathway (yellow enclosure) will be operative. Phosphoribosyl pyrophosphate synthase (PRPPS) is the first enzyme of the purine biosynthetic pathway that catalyzes the synthesis of 5-phosphoribosyl-1-pyrophosphate (PRPP) from R5P. Previous studies reported that the induction of hypoxia enhanced the enzymic activity of PRPPS [52]. Accordingly, our biochemical assay also identified a very strong level of PRPP in the microglial cells when a hypoxic or less-oxygenated environment was implemented [21]. Moreover, we also demonstrated that inosine-5-monophosphate dehydrogenase (IMPDH), a rate-limiting enzyme of purine biosynthesis, and GMP synthase (GMPS), another key enzyme of purine biogenesis, were upregulated in hypoxic condition. Interestingly, inhibition of the non-oxidative PPP by taldo1 siRNA also attenuated the expression of both IMPDH and GMPS in microglia. Collectively, these observations demonstrated that the augmentation of the non-oxidative PPP by hypoxia-induced strong reductive potential guided R5P for purine biogenesis
